Left side:
- (3R)-hydroxy-(23Z,26Z,29Z,32Z)-octatriacontatetraenoyl-CoA [(3R,23Z,26Z,29Z,32Z)-3-hydroxyoctatriacontatetraenoyl-CoA(4−)]: CHEBI:76440; formula C59H98N7O18P3S, charge -4; SMILES CCCCC/C=C\C/C=C\C/C=C\C/C=C\CCCCCCCCCCCCCCCCCCC[C@@H](O)CC(=O)SCCNC(=O)CCNC(=O)[C@H](O)C(C)(C)COP(=O)([O-])OP(=O)([O-])OC[C@H]1O[C@@H](n2cnc3c(N)ncnc32)[C@H](O)[C@@H]1OP(=O)([O-])[O-]
Right side:
- (2E,23Z,26Z,29Z,32Z)-octatriacontapentaenoyl-CoA [(2E,23Z,26Z,29Z,32Z)-octatriacontapentaenoyl-CoA(4−)]: CHEBI:76441; formula C59H96N7O17P3S, charge -4; SMILES CCCCC/C=C\C/C=C\C/C=C\C/C=C\CCCCCCCCCCCCCCCCCCC/C=C/C(=O)SCCNC(=O)CCNC(=O)[C@H](O)C(C)(C)COP(=O)([O-])OP(=O)([O-])OC[C@H]1O[C@@H](n2cnc3c(N)ncnc32)[C@H](O)[C@@H]1OP(=O)([O-])[O-]
- H2O [water]: CHEBI:15377; formula H2O, charge 0; SMILES O
Reaction SMILES (left to right): CCCCC/C=C\C/C=C\C/C=C\C/C=C\CCCCCCCCCCCCCCCCCCC[C@@H](O)CC(=O)SCCNC(=O)CCNC(=O)[C@H](O)C(C)(C)COP(=O)([O-])OP(=O)([O-])OC[C@H]1O[C@@H](N2C=NC3=C2N=CN=C3N)[C@H](O)[C@@H]1OP(=O)([O-])[O-]>>CCCCC/C=C\C/C=C\C/C=C\C/C=C\CCCCCCCCCCCCCCCCCCC/C=C/C(=O)SCCNC(=O)CCNC(=O)[C@H](O)C(C)(C)COP(=O)([O-])OP(=O)([O-])OC[C@H]1O[C@@H](N2C=NC3=C2N=CN=C3N)[C@H](O)[C@@H]1OP(=O)([O-])[O-].[H]O[H]
Status: approved, chemically balanced.

Literature: PMID:18554506

These participants make up RHEA:39423: (3R)-hydroxy-(23Z,26Z,29Z,32Z)-octatriacontatetraenoyl-CoA = (2E,23Z,26Z,29Z,32Z)-octatriacontapentaenoyl-CoA + H2O
Gene Ontology function: GO:0080023 (2E)-enoyl-CoA hydratase activity
Specific form of: a (3R)-3-hydroxyacyl-CoA = a (2E)-enoyl-CoA + H2O (RHEA:26526)
